DUMP biosynthesis in Schizosaccharomyces pombe (strain 972 / ATCC 24843) (Fission yeast)

Class: Pyrimidine metabolism

Sub-pathway: dUMP from dCTP (dUTP route)
Step 2 of 2: Probable deoxyuridine 5'-triphosphate nucleotidohydrolase, gene SPAC644.05c, UniProt Q9P6Q5, EC 3.6.1.23
  dUTP + H2O = dUMP + diphosphate + H(+) [RHEA:10248]
  Cofactors: Mg(2+)
